A drug group

## Class
- Hormonal agent
- DG01588  Somatostatin receptor agonist

Name of this drug group: Pasireotide
KEGG drug group DG00503

## Members
- D10147  Pasireotide (USAN)
- D10497  Pasireotide diaspartate  <US>
- D10566  Pasireotide pamoate (JAN)  <JP/US>

## Comment
- ATC code: H01CB05
